MNXR200268: reaction in the MetaNetX namespace

Reaction: CO2 (MNXM13) + [CorL polyketide synthase] intermediate VII (MNXM1562821) = [CorL polyketide synthase] intermediate VI (MNXM1562820) + H(+) (MNXM1)
Mass and charge balanced.
EC numbers: 4.1.1.ai

The same reaction in each source database:
- MetaCyc RXN-23762: [CorL polyketide synthase] intermediate VI + H+ => [CorL polyketide synthase] intermediate VII + CO2
